AIMP1 (aminoacyl tRNA synthetase complex-interacting multifunctional protein 1)
Signalling relations curated in SPIKE. Organism: Homo sapiens.

Interacts with: FTSJ1 (Y2H) [PMID 17145710]; MCC (Y2H) [PMID 17145710]; MAPK14 (IP) [PMID 16189514]; MAD1L1 (IP) [PMID 16713569]; IKBKE (Y2H) [PMID 17145710]; ARF6 (Y2H) [PMID 17145710]; HLA-B (Y2H) [PMID 17145710]